A drug

[Properties]
- Formula: C15H21N3O
- Exact mass: 259.1685
- Mol weight: 259.3467

[Efficacy]
- Antimalarial

This drug is Primaquine (INN).
KEGG drug D08420
Also called: Kanaprim (TN)

[Classification]
- Anatomical Therapeutic Chemical (ATC) classification > P ANTIPARASITIC PRODUCTS, INSECTICIDES AND REPELLENTS > P01 ANTIPROTOZOALS > P01B ANTIMALARIALS > P01BA Aminoquinolines > P01BA03 Primaquine
- Antimicrobials > Antiparasitics > Antmalarials > Aminoquinoline

[Comment]
- Aminoquinoline derivative
- Same as: C07627
- ATC code: P01BA03
- Chemical structure group: DG01016
- Product (DG01016): D02126<JP/US>

[Cross-references]
- CAS: 90-34-6
- PubChem: 96025106
- ChEBI: 8405
- LigandBox: D08420
- NIKKAJI: J4.316H
